mmu-miR-880-3p
Mus musculus, miRTarBase

Content: experimentally tested microRNA to target interactions; genes are those of the organism named

Weak evidence from HITS-CLIP, PMID 19536157 (1):
- Klhl21 (kelch-like 21)

Weak evidence from HITS-CLIP, PMID 21258322 (6):
Fem1a, Glt28d2, Pbdc1, Rs1, Scfd2, Zfp459

Weak evidence from HITS-CLIP, PMID 23142080 (1):
- Dcaf6 (DDB1 and CUL4 associated factor 6)

Weak evidence from HITS-CLIP, PMID 23597149 (1):
Man1b1

Weak evidence from HITS-CLIP, PMID 25083871 (3):
Plxnc1 Ppp2r2c Zfp113
